MNXR180211: TR_met491_c_r

Reaction: (22S)-22-hydroxycampesterol (MNXM1371627) [side 1] = (22S)-22-hydroxycampesterol (MNXM1371627) [side 2]
Mass and charge balanced. Transport between compartments.
Compounds:
- (22S)-22-hydroxycampesterol (MNXM1371627; chebi:72331), C28H48O2, charge 0, SMILES CC(C)[C@H](C)C[C@H](O)[C@@H](C)[C@H]1CC[C@H]2[C@@H]3CC=C4C[C@@H](O)CC[C@]4(C)[C@H]3CC[C@]12C

The same reaction in each source database:
- ModelSEED rxn32755 (TR_met491_c_r): 22alpha-Hydroxy-campesterol [inside] = 22alpha-Hydroxy-campesterol [outside]
